AKAP8 (A kinase (PRKA) anchor protein 8)
Signalling relations curated in SPIKE. Organism: Homo sapiens.

- Upstream: ATR regulates (effect not stated) AKAP8 by phosphorylation. QIN [Mu 2007, PMID 17478428]
- Downstream: AKAP8 activates (+) HDAC3 by physical interaction [Li 2006, PMID 16980585]
- Interacts with: RELA [PMID 14743216]